IMP biosynthesis via de novo pathway in Maridesulfovibrio salexigens (strain ATCC 14822 / DSM 2638 / NCIMB 8403 / VKM B-1763) (Desulfovibrio salexigens)

Class: Purine metabolism

Sub-pathway: 5-amino-1-(5-phospho-D-ribosyl)imidazole-4-carboxamide from 5-amino-1-(5-phospho-D-ribosyl)imidazole-4-carboxylate
Step 1 of 2: Phosphoribosylaminoimidazole-succinocarboxamide synthase, gene purC (Desal_2021), UniProt C6BVA6, EC 6.3.2.6
  5-amino-1-(5-phospho-D-ribosyl)imidazole-4-carboxylate + L-aspartate + ATP = (2S)-2-[5-amino-1-(5-phospho-beta-D-ribosyl)imidazole-4-carboxamido]succinate + ADP + phosphate + 2 H(+) [RHEA:22628]
  Evidence for the pathway: by sequence model

Sub-pathway: N(2)-formyl-N(1)-(5-phospho-D-ribosyl)glycinamide from N(1)-(5-phospho-D-ribosyl)glycinamide (formate route)
Step 1 of 1: Formate-dependent phosphoribosylglycinamide formyltransferase, gene purT (Desal_2014), UniProt C6BV99, EC 6.3.1.21
  N(1)-(5-phospho-beta-D-ribosyl)glycinamide + formate + ATP => N(2)-formyl-N(1)-(5-phospho-beta-D-ribosyl)glycinamide + ADP + phosphate + H(+) [RHEA:24829]
  Function: Involved in the de novo purine biosynthesis. Catalyzes the transfer of formate to 5-phospho-ribosyl-glycinamide (GAR), producing 5-phospho-ribosyl-N-formylglycinamide (FGAR). Formate is provided by PurU via hydrolysis of 10-formyl-tetrahydrofolate.
  Evidence for the pathway: by sequence model
